7-ketolithocholic acid
Mus musculus, Comparative Toxicogenomics Database, MeSH C023020

Effects on cell and tissue processes:
- [[Polyethylenes results in increased abundance of Microplastics] which affects bile acid metabolic process] which results in decreased abundance of 7-ketolithocholic acid, in Feces (PMID 40042913)
- [[tris(chloroethyl)phosphate affects bile acid metabolic process] which affects the abundance of Bile Acids and Salts] which results in decreased abundance of 7-ketolithocholic acid, in Liver (PMID 35780845)
- [Methamphetamine results in decreased regulation of bile acid metabolic process] which results in decreased abundance of 7-ketolithocholic acid, in Cecum (PMID 35688268)
- [obeticholic acid results in decreased regulation of bile acid metabolic process] which results in decreased abundance of 7-ketolithocholic acid, in Cecum (PMID 35688268)
- [Arsenic affects steroid metabolic process] which results in increased abundance of 7-ketolithocholic acid, in Serum (PMID 37888683)
- [bisphenol F affects steroid metabolic process] which results in increased abundance of 7-ketolithocholic acid, in Liver (PMID 38685157)
- GW 4064 inhibits the reaction [[Arsenic affects steroid metabolic process] which results in increased abundance of 7-ketolithocholic acid], in Serum (PMID 37888683)
